A compound

## Properties
  Formula: C7H6O4
  Exact mass: 154.0266
  Mol weight: 154.12

## Classification
  Natural toxins > Fungal toxins > Mycotoxins > Others

This compound is Patulin.
KEGG compound C16748

## Cross-references
  CAS: 149-29-1
  PubChem: 96023272
  KNApSAcK: C00024000
  NIKKAJI: J2.963G
